Pathway: glutathione biosynthesis
Organism: Clostridium perfringens (strain 13 / Type A)

Class: Sulfur metabolism

Sub-pathway: glutathione from L-cysteine and L-glutamate
Step 1 of 2: Glutathione biosynthesis bifunctional protein GshAB, gene gshAB (CPE1573), UniProt Q8XK30, EC 6.3.2.2, 6.3.2.3
  L-cysteine + L-glutamate + ATP = gamma-L-glutamyl-L-cysteine + ADP + phosphate + H(+) [RHEA:13285]
  gamma-L-glutamyl-L-cysteine + glycine + ATP = glutathione + ADP + phosphate + H(+) [RHEA:13557]
  Cofactors: Mg(2+), Mn(2+)
  Evidence for the pathway: by sequence model
Step 2 of 2: Glutathione biosynthesis bifunctional protein GshAB, gene gshAB (CPE1573), UniProt Q8XK30, EC 6.3.2.2, 6.3.2.3
  L-cysteine + L-glutamate + ATP = gamma-L-glutamyl-L-cysteine + ADP + phosphate + H(+) [RHEA:13285]
  gamma-L-glutamyl-L-cysteine + glycine + ATP = glutathione + ADP + phosphate + H(+) [RHEA:13557]
  Cofactors: Mg(2+), Mn(2+)
  Evidence for the pathway: by sequence model
